A human disease entry

Genes
DCXR (dicarbonyl and L-xylulose reductase)

Pathways
Pentose and glucuronate interconversions (hsa00040)

The disease described above: Pentosuria
KEGG disease H01065
Category: Inherited metabolic disorder

Pentosuria is an autosomal recessive inherited condition to be inborn errors of metabolism characterized by high levels of the pentose sugar L-xylulose in blood and urine. The condition is completely clinically benign. Mutations have been identified in the DCXR gene encoding L-xylulose reductase, which are predicted to lead to loss of enzyme activity. In pentosuria, failure to convert L-xylulose to xylitol leads to accumulation of L-xylulose.

Classification
Human diseases in ICD-11 classification > 05 Endocrine, nutritional or metabolic diseases > Metabolic disorders > Inborn errors of metabolism > 5C51  Inborn errors of carbohydrate metabolism

Cross-references
ICD-11: 5C51.0
MeSH: C536652
OMIM: 260800

References
Pierce SB et al. Garrod's fourth inborn error of metabolism solved by the identification of mutations causing pentosuria. Proc Natl Acad Sci U S A 108:18313-7 (2011) doi:10.1073/pnas.1115888108
Lane AB and Jenkins T. Human L-xylulose reductase variation: family and population studies. Ann Hum Genet 49:227-35 (1985) PMID:4073836
